Characterization of the Kallikrein-Kinin System Post Chemical Neuronal Injury: An In Vitro Biochemical and Neuroproteomics Assessment
Characterization of the Kallikrein-Kinin System Post Chemical Neuronal Injury: An In Vitro Biochemical and Neuroproteomics Assessment. Amaly Nokkari, et al. PLoS One. 2015;10(6):e0128601. PMC4457722, F5

Global Interaction Proteome of (a) STS treated cells and (b) B2I+STS treated cells. The green rectangles, violet rectangles and blue hexagons are reflective of biological processes, disease processes and functional classes, respectively. The different colors of proteins reflect their alteration: upregulated (red), downregulated (orange), downregulated and unique to the treated group (yellow). The green highlights represent the detrimental effects observed following STS or B2I+STS treatment and the pink highlight represents the protective effect observed following B2I+STS treatment. STS: Staurosporine, B2I: Bradykinin 2 receptor inhibited. Creatine kinase B-type [], designated by blue highlight is shown to be upregulated in the STS+ B2I treatment where cell survival pathway was detected.

Automatic matches of the figure's words to Homo sapiens gene names (unchecked): LMNA, CAT, RAN
